# Mast cells
Organism: Homo sapiens
Source: UniProt tissue, tissue

Members (26):
ADGRE2, CD200R1, CD300A, CD84, CMA1, COL8A1, COL8A2, ECSCR, HRH4, IL10, IL17F, IL3, LAT, LTC4S, MCEMP1, MGST3, MILR1, MRGPRX2, NFAM1, RAB27A, SERPINB6, SIGLEC8, TPSAB1, TPSD1, TRPV1, UNC13D